L-erythro-3-hydroxyaspartate aldolase
Rhea reaction RHEA:14377

Enzyme classification: EC 4.1.3.14, L-erythro-3-hydroxyaspartate aldolase
Equation: (3R)-3-hydroxy-L-aspartate = glyoxylate + glycine
Left side:
- (3R)-3-hydroxy-L-aspartate [(3R)-3-hydroxy-L-aspartate(1−)]: CHEBI:58196; formula C4H6NO5, charge -1; SMILES [NH3+][C@H](C(=O)[O-])[C@@H](O)C(=O)[O-]
Right side:
- glyoxylate: CHEBI:36655; formula C2HO3, charge -1; SMILES O=CC(=O)[O-]
- glycine [glycine zwitterion]: CHEBI:57305; formula C2H5NO2, charge 0; SMILES [NH3+]CC(=O)[O-]
Reaction SMILES (left to right): [NH3+][C@H](C(=O)[O-])[C@@H](O)C(=O)[O-]>>[H]C(=O)C(=O)[O-].[NH3+]CC(=O)[O-]
Status: approved, chemically balanced.
Gene Ontology function: GO:0047562 3-hydroxyaspartate aldolase activity
Cross-references: MetaCyc RXN-11769; KEGG R00478

Literature: PMID:14194868
